arachidonate biosynthesis IV (8-detaturase)
Source: HumanCyc, through Pathway Commons. Organism: Homo sapiens.
These relations were computed from reaction records, so a cited paper may support only one of the underlying steps.

Relations between its molecules:
- linoleoyl-CoA(4-) is consumed under control of ELOVL7 [PMID 21959040].
- malonyl-CoA(5-) is consumed under control of ELOVL7 [PMID 19505953, 19826053, 20937905, 21959040].
- Each of glycerolipid, (11Z,14Z)-icosadienoyl-CoA(4-) is used to produce coenzyme A(4-).
- linoleoyl-CoA(4-) is used to produce (11Z,14Z)-3-oxoicosa-11,14-dienoyl-CoA(4-), coenzyme A(4-).
- malonyl-CoA(5-) is used to produce coenzyme A(4-) [PMID 1735445, 1834642, 1988962, 2355017, 2669958, 5411545 and 31 more]; (11Z,14Z)-3-oxoicosa-11,14-dienoyl-CoA(4-).
- (11Z,14Z)-3-oxoicosa-11,14-dienoyl-CoA(4-) is used to produce (3R,11Z,14Z)-3-hydroxyicosadienoyl-CoA(4-).
- (3R,11Z,14Z)-3-hydroxyicosadienoyl-CoA(4-) is used to produce (2E,11Z,14Z)-icosatrienoyl-CoA(4-).
- (2E,11Z,14Z)-icosatrienoyl-CoA(4-) is used to produce (11Z,14Z)-icosadienoyl-CoA(4-).
- ELOVL7 controls production of coenzyme A(4-) [PMID 19505953, 19826053, 20937905, 21959040]; (11Z,14Z)-3-oxoicosa-11,14-dienoyl-CoA(4-) [PMID 21959040].
- glycerolipid reacts with (11Z,14Z)-icosadienoyl-CoA(4-).
- linoleoyl-CoA(4-) reacts with malonyl-CoA(5-).

Genes (1): ELOVL7
Small molecules (8): (11Z,14Z)-3-oxoicosa-11,14-dienoyl-CoA(4-); (11Z,14Z)-icosadienoyl-CoA(4-); (2E,11Z,14Z)-icosatrienoyl-CoA(4-); (3R,11Z,14Z)-3-hydroxyicosadienoyl-CoA(4-); coenzyme A(4-); glycerolipid; linoleoyl-CoA(4-); malonyl-CoA(5-)